Pathway: L-valine biosynthesis
Organism: Anaeromyxobacter dehalogenans (strain ATCC BAA-258 / DSM 21875 / 2CP-1)

Class: Amino-acid biosynthesis

Sub-pathway: L-valine from pyruvate
Step 2 of 4: Ketol-acid reductoisomerase (NADP(+)), gene ilvC (A2cp1_1987), UniProt B8J829, EC 1.1.1.86
  (2R)-2,3-dihydroxy-3-methylbutanoate + NADP(+) = (2S)-2-acetolactate + NADPH + H(+) [RHEA:22068]
  (2R,3R)-2,3-dihydroxy-3-methylpentanoate + NADP(+) = (S)-2-ethyl-2-hydroxy-3-oxobutanoate + NADPH + H(+) [RHEA:13493]
  Cofactors: Mg(2+)
  Function: Involved in the biosynthesis of branched-chain amino acids (BCAA). Catalyzes an alkyl-migration followed by a ketol-acid reduction of (S)-2-acetolactate (S2AL) to yield (R)-2,3-dihydroxy-isovalerate. In the isomerase reaction, S2AL is rearranged via a Mg-dependent methyl migration to produce 3-hydroxy-3-methyl-2-ketobutyrate (HMKB). In the reductase reaction, this 2-ketoacid undergoes a metal-dependent reduction by NADPH to yield (R)-2,3-dihydroxy-isovalerate.
  Evidence for the pathway: by sequence model
Step 3 of 4: Dihydroxy-acid dehydratase, gene ilvD (A2cp1_4263), UniProt B8JAT1, EC 4.2.1.9
  (2R)-2,3-dihydroxy-3-methylbutanoate => 3-methyl-2-oxobutanoate + H2O [RHEA:24809]
  (2R,3R)-2,3-dihydroxy-3-methylpentanoate => (S)-3-methyl-2-oxopentanoate + H2O [RHEA:27694]
  Cofactors: [2Fe-2S] cluster, Mg(2+)
  Function: Functions in the biosynthesis of branched-chain amino acids. Catalyzes the dehydration of (2R,3R)-2,3-dihydroxy-3-methylpentanoate (2,3-dihydroxy-3-methylvalerate) into 2-oxo-3-methylpentanoate (2-oxo-3-methylvalerate) and of (2R)-2,3-dihydroxy-3-methylbutanoate (2,3-dihydroxyisovalerate) into 2-oxo-3-methylbutanoate (2-oxoisovalerate), the penultimate precursor to L-isoleucine and L-valine, respectively.
  Evidence for the pathway: by sequence model
